RHEA:80163: pentaerythritol tetranitrate + NADPH = pentaerythritol trinitrate + nitrite + NADP(+)

Left side:
- pentaerythritol tetranitrate: CHEBI:25879; formula C5H8N4O12, charge 0; SMILES O=[N+]([O-])OCC(CO[N+](=O)[O-])(CO[N+](=O)[O-])CO[N+](=O)[O-]
- NADPH [NADPH(4−)]: CHEBI:57783; formula C21H26N7O17P3, charge -4; SMILES NC(=O)C1=CN([C@@H]2O[C@H](COP(=O)([O-])OP(=O)([O-])OC[C@H]3O[C@@H](n4cnc5c(N)ncnc54)[C@H](OP(=O)([O-])[O-])[C@@H]3O)[C@@H](O)[C@H]2O)C=CC1
Right side:
- pentaerythritol trinitrate [pentrinitrol]: CHEBI:135114; formula C5H9N3O10, charge 0; SMILES O=[N+]([O-])OCC(CO)(CO[N+](=O)[O-])CO[N+](=O)[O-]
- nitrite: CHEBI:16301; formula NO2, charge -1; SMILES O=N[O-]
- NADP(+) [NADP(3−)]: CHEBI:58349; formula C21H25N7O17P3, charge -3; SMILES NC(=O)c1ccc[n+]([C@@H]2O[C@H](COP(=O)([O-])OP(=O)([O-])OC[C@H]3O[C@@H](n4cnc5c(N)ncnc54)[C@H](OP(=O)([O-])[O-])[C@@H]3O)[C@@H](O)[C@H]2O)c1
Reaction SMILES (left to right): O=[N+]([O-])OCC(CO[N+](=O)[O-])(CO[N+](=O)[O-])CO[N+](=O)[O-].NC(=O)C1=CN([C@@H]2O[C@H](COP(=O)([O-])OP(=O)([O-])OC[C@H]3O[C@@H](N4C=NC5=C4N=CN=C5N)[C@H](OP(=O)([O-])[O-])[C@@H]3O)[C@@H](O)[C@H]2O)C=CC1>>O=[N+]([O-])OCC(CO)(CO[N+](=O)[O-])CO[N+](=O)[O-].O=N[O-].NC(=O)C1=CC=C[N+]([C@@H]2O[C@H](COP(=O)([O-])OP(=O)([O-])OC[C@H]3O[C@@H](N4C=NC5=C4N=CN=C5N)[C@H](OP(=O)([O-])[O-])[C@@H]3O)[C@@H](O)[C@H]2O)=C1
Status: approved, chemically balanced.

Enzymes curated in Swiss-Prot (1 proteins, 1 organisms):
- Enterobacter cloacae: onr, Pentaerythritol tetranitrate reductase (P71278; physiological direction left-to-right; experimental; PMID:8919782)

Literature: PMID:8919782
